docosanoate + ATP + CoA = docosanoyl-CoA + AMP + diphosphate
Rhea reaction RHEA:33635

Left side:
- docosanoate [behenate]: CHEBI:23858; formula C22H43O2, charge -1; SMILES CCCCCCCCCCCCCCCCCCCCCC(=O)[O-]
- ATP [ATP(4−)]: CHEBI:30616; formula C10H12N5O13P3, charge -4; SMILES Nc1ncnc2c1ncn2[C@@H]1O[C@H](COP(=O)([O-])OP(=O)([O-])OP(=O)([O-])[O-])[C@@H](O)[C@H]1O
- CoA [coenzyme A(4−)]: CHEBI:57287; formula C21H32N7O16P3S, charge -4; SMILES CC(C)(COP(=O)([O-])OP(=O)([O-])OC[C@H]1O[C@@H](n2cnc3c(N)ncnc32)[C@H](O)[C@@H]1OP(=O)([O-])[O-])[C@@H](O)C(=O)NCCC(=O)NCCS
Right side:
- docosanoyl-CoA [docosanoyl-CoA(4−)]: CHEBI:65059; formula C43H74N7O17P3S, charge -4; SMILES CCCCCCCCCCCCCCCCCCCCCC(=O)SCCNC(=O)CCNC(=O)[C@H](O)C(C)(C)COP(=O)([O-])OP(=O)([O-])OC[C@H]1O[C@@H](n2cnc3c(N)ncnc32)[C@H](O)[C@@H]1OP(=O)([O-])[O-]
- AMP [adenosine 5'-monophosphate(2−)]: CHEBI:456215; formula C10H12N5O7P, charge -2; SMILES Nc1ncnc2c1ncn2[C@@H]1O[C@H](COP(=O)([O-])[O-])[C@@H](O)[C@H]1O
- diphosphate [diphosphate(3−)]: CHEBI:33019; formula HO7P2, charge -3; SMILES O=P([O-])([O-])OP(=O)([O-])O
Reaction SMILES (left to right): CCCCCCCCCCCCCCCCCCCCCC(=O)[O-].NC1=NC=NC2=C1N=CN2[C@@H]1O[C@H](COP(=O)([O-])OP(=O)([O-])OP(=O)([O-])[O-])[C@@H](O)[C@H]1O.CC(C)(COP(=O)([O-])OP(=O)([O-])OC[C@H]1O[C@@H](N2C=NC3=C2N=CN=C3N)[C@H](O)[C@@H]1OP(=O)([O-])[O-])[C@@H](O)C(=O)NCCC(=O)NCCS>>CCCCCCCCCCCCCCCCCCCCCC(=O)SCCNC(=O)CCNC(=O)[C@H](O)C(C)(C)COP(=O)([O-])OP(=O)([O-])OC[C@H]1O[C@@H](N2C=NC3=C2N=CN=C3N)[C@H](O)[C@@H]1OP(=O)([O-])[O-].NC1=NC=NC2=C1N=CN2[C@@H]1O[C@H](COP(=O)([O-])[O-])[C@@H](O)[C@H]1O.O=P([O-])([O-])OP(=O)([O-])O
Status: approved, chemically balanced.
Gene Ontology function: GO:0004467 long-chain fatty acid-CoA ligase activity
Specific form of: a long-chain fatty acid + ATP + CoA = a long-chain fatty acyl-CoA + AMP + diphosphate (RHEA:15421)

Enzymes curated in Swiss-Prot (5 proteins, 5 organisms):
- Bos taurus (Bovine): ACSBG1, Long-chain-fatty-acid--CoA ligase ACSBG1 (Q2KHW5; physiological direction left-to-right; by similarity)
- Homo sapiens (Human): ACSBG1, Long-chain-fatty-acid--CoA ligase ACSBG1 (Q96GR2; physiological direction left-to-right; curator inference; PMID:12975357)
- Macaca fascicularis (Crab-eating macaque) (Cynomolgus monkey): ACSBG1, Long-chain-fatty-acid--CoA ligase ACSBG1 (Q4R4P9; physiological direction left-to-right; by similarity)
- Mus musculus (Mouse): Acsbg1, Long-chain-fatty-acid--CoA ligase ACSBG1 (Q99PU5; physiological direction left-to-right; by similarity)
- Rattus norvegicus (Rat): Acsbg1, Long-chain-fatty-acid--CoA ligase ACSBG1 (Q924N5; physiological direction left-to-right; by similarity)

Literature: PMID:8206942
